# KIF5B
Type: protein
Organism: Homo sapiens
Identifier: P33176
Protein name: Kinesin-1 heavy chain

Targets:
- KIF5B up-regulates Organelle_transport (phenotype) (indirect). PMID 9438838
- KIF5B up-regulates Plus-end directed sliding movement (phenotype) (indirect). PMID 19773780
- KIF5B up-regulates the activity of GABBR1 by relocalization. PMID 17532644
- KIF5B up-regulates the activity of JAKMIP1 by relocalization. PMID 17532644
- KIF5B up-regulates the activity of SYBU by relocalization. PMID 15459722